# Glycine regulon

Organism: Oceanicola granulosus HTCC2516
Source: RegPrecise 3
Regulator type: RNA regulatory element
Size: 1 genes in 1 operons
Method: comparative genomics reconstruction; positions are relative to the first gene's start codon

Regulated operons:
- dadA. Element: CGGGAGAGCGCGGAC... at -206 (score 40.1); CGCAACACTCCGAAG... at -131 (score 48.5). Genes: dadA (OG2516_12556): D-amino acid dehydrogenase small subunit (EC 1.4.99.1).

Biological process: Glycine metabolism
Effector: Glycine
Regulator family: RF00504
Regulog: Glycine - Rhodobacterales
